# molybdenum storage protein
KEGG ortholog K00947
Symbol: mosAB
